A compound

[Properties]
- Formula: C26H28ClNO
- Exact mass: 405.1859
- Mol weight: 405.96

This compound is Toremifene.
KEGG compound C08166

[Comment]
- Same as: D08620

[Cross-references]
- CAS: 89778-26-7
- PubChem: 10366
- PDB-CCD: T0R[PDBj]
- NIKKAJI: J33.157K
